Doravirine (JAN/USAN/INN)
KEGG drug D10624
Also called: Pifeltro (TN)

## Properties
Formula: C17H11ClF3N5O3
Exact mass: 425.0503
Mol weight: 425.75

## Efficacy
Antiviral, Reverse transcriptase inhibitor

## Diseases
HIV-1 infection

## Targets
HIV-1 reverse transcriptase

## Pathways of the targets
Viral genome structure (ko03230)
Viral replication (ko03240)
Viral life cycle - HIV-1 (ko03250)

## Metabolism
Enzyme: CYP3A

## Class
Antiviral
DG01889  Non-nucleoside reverse transcriptase inhibitor (NNRTI)
DG03107  Anti-HIV agent
DG01656  HIV reverse transcriptase inhibitor
Metabolizing enzyme substrate
DG01633  CYP3A/CYP3A4 substrate

## Classification
Anatomical Therapeutic Chemical (ATC) classification > J ANTIINFECTIVES FOR SYSTEMIC USE > J05 ANTIVIRALS FOR SYSTEMIC USE > J05A DIRECT ACTING ANTIVIRALS > J05AG Non-nucleoside reverse transcriptase inhibitors > J05AG06 Doravirine
USP drug classification > Antivirals > Anti-HIV Agents, Non-nucleoside Reverse Transcriptase Inhibitors (NNRTI) > Doravirine
Therapeutic category of drugs in Japan > 6  Agents against pathologic organisms and parasites > 62  Chemotherapeutics > 625  Antivirals > 6250  Antivirals
Drug groups > Antiviral > DG01889  Non-nucleoside reverse transcriptase inhibitor (NNRTI)
Drug groups > Antiviral > DG03107  Anti-HIV agent > DG01656  HIV reverse transcriptase inhibitor
Drug groups > Metabolizing enzyme substrate > DG01633  CYP3A/CYP3A4 substrate
Drug classes > Antiviral > DG03107  Anti-HIV agent
Antimicrobials > Antivirals > Genome replication inhibitor > HIV reverse transcriptase inhibitor
New drug approvals in the USA [br08319.html] > New molecular entities and new therapeutic biological products
New drug approvals in Europe [br08329.html] > European public assessment reports (EPAR) authorised medicine
New drug approvals in Japan [br08318.html] > Drugs with new active ingredients
New drug approvals in the USA, Europe and Japan [br08328.html] > Approval dates by FDA, EMA and PMDA
Drug metabolizing enzymes and transporters [br08309.html] > Drug metabolizing enzymes

## Comment
Therapeutic category: 6250
ATC code: J05AG06
Product: D10624<JP/US>
Product (mixture): D11396<US> D13246<JP>

## Cross-references
CAS: 1338225-97-0
PubChem: 254741585
PDB-CCD: 2KW[PDBj]
